Organism: Corynebacterium diphtheriae (strain ATCC 700971 / NCTC 13129 / Biotype gravis)

Sub-pathway: dimethylallyl diphosphate from (2E)-4-hydroxy-3-methylbutenyl diphosphate
Step 1 of 1: 4-hydroxy-3-methylbut-2-enyl diphosphate reductase, gene ispH (DIP0943), UniProt Q6NI36, EC 1.17.7.4
  isopentenyl diphosphate + 2 oxidized [2Fe-2S]-[ferredoxin] + H2O = (2E)-4-hydroxy-3-methylbut-2-enyl diphosphate + 2 reduced [2Fe-2S]-[ferredoxin] + 2 H(+) [RHEA:24488]
  dimethylallyl diphosphate + 2 oxidized [2Fe-2S]-[ferredoxin] + H2O = (2E)-4-hydroxy-3-methylbut-2-enyl diphosphate + 2 reduced [2Fe-2S]-[ferredoxin] + 2 H(+) [RHEA:24825]
  Cofactors: [4Fe-4S] cluster
  Evidence for the pathway: by sequence model

Sub-pathway: dimethylallyl diphosphate from isopentenyl diphosphate
Step 1 of 1: Isopentenyl-diphosphate Delta-isomerase, gene idi (DIP1730), UniProt P60923, EC 5.3.3.2
  isopentenyl diphosphate = dimethylallyl diphosphate [RHEA:23284]
  Cofactors: Mg(2+), Mn(2+)
  Location: Cytoplasm
  Evidence for the pathway: by sequence model

Pathway: dimethylallyl diphosphate biosynthesis (isoprenoid biosynthesis) in Corynebacterium diphtheriae (strain ATCC 700971 / NCTC 13129 / Biotype gravis).
